Organism: Homo sapiens
Category: Metabolite Pathway / Metabolic

Description
Phosphatidylethanolamines (PE) are a class of phospholipids that incorporate a phosphoric acid headgroup into a diacylglycerol backbone. They are the second most abundant phospholipid in eukaryotic cell membranes, and contrary to phosphatidylcholine, it is concentrated with phosphatidylserine in the cell membrane's inner leaflet. In Homo sapiens, there exist two phosphatidylethanolamine biosynthesis pathways. In the visualization, all enzymes that are dark green in colour are membrane-localized. The first pathway synthesizes phosphatidylethanolamine from ethanolamine via the Kennedy pathway. First, the cytosol-localized enzyme choline/ethanolamine kinase catalyzes the conversion of choline into phosphocholine. Second, choline-phosphate cytidylyltransferase, localized to the endoplasmic reticulum membrane, catalyzes the conversion of phosphocholine to CDP-choline. Last, choline/ethanolaminephosphotransferase catalyzes phosphatidylcholine biosynthesis from CDP-choline. It requires either magnesium or manganese ions as cofactors. Phosphatidylethanolamine is also synthesized from phosphatidylserine at the mitochondrial inner membrane by phosphatidylserine decarboxylase. Phosphatidylserine, itself, is synthesized using a base-exchange reaction with phosphatidylcholine. This reaction is catalyzed by phosphatidylserine synthase which is located in the endoplasmic reticulum membrane.

Steps
1. Ethanolamine + Adenosine triphosphate => Adenosine diphosphate + Hydrogen Ion + O-Phosphoethanolamine; catalysed by Choline kinase alpha (CHKA); EC 2.7.1.82
2. Cytidine triphosphate + O-Phosphoethanolamine => CDP-Ethanolamine + Pyrophosphate; catalysed by Ethanolamine-phosphate cytidylyltransferase (PCYT2); EC 2.7.7.14
3. CDP-Ethanolamine + DG(11D5/11M5/0:0) => Cytidine monophosphate + PE(11D5/11M5); catalysed by Choline/ethanolaminephosphotransferase 1 (CEPT1)
4. PC(11D5/11M5) + L-Serine => PS(11D5/11M5) + Choline; catalysed by Phosphatidylserine synthase 1 (PTDSS1); EC 2.7.8.-
5. PS(11D5/11M5) => Carbon dioxide + PE(11D5/11M5); catalysed by Phosphatidylserine decarboxylase proenzyme (PISD)

Linked pathways
Phosphatidylcholine Biosynthesis via PC(11D5/11M5)

Proteins
Phosphatidylserine synthase 1 (PTDSS1, P48651); Phosphatidylserine decarboxylase proenzyme (PISD, Q9UG56); Ethanolamine-phosphate cytidylyltransferase (PCYT2, Q99447); Choline/ethanolaminephosphotransferase 1 (CEPT1, Q9Y6K0); Choline kinase alpha (CHKA, P35790)

Metabolites
Adenosine diphosphate; Adenosine triphosphate; CDP-Ethanolamine; Carbon dioxide; Choline; Cytidine monophosphate; Cytidine triphosphate; DG(11D5/11M5/0:0); Ethanolamine; Hydrogen Ion; L-Serine; O-Phosphoethanolamine; PC(11D5/11M5); PE(11D5/11M5); PS(11D5/11M5); Pyrophosphate

References
PMID 22791820, PMID 10893425, PMID 19915674, PMID 1618328, PMID 16554811, PMID 15489334, PMID 9083101, PMID 14702039

Pathway: Phosphatidylethanolamine Biosynthesis PE(11D5/11M5) (SMP0030337, PW031219)